Automatic matches of the figure's words to Homo sapiens gene names (unchecked): PTEN, BRAF, PDK1, MTOR

Caption: Right side shows the MAPK pathway; left side shows the PI3K-AKT-MTOR pathway. The two classic signalling pathways are coupled to the receptor thyrosine kinase (RTK) at the cell membrane which transduces extracellular growth signals into intracellular signalling downstream of the two pathways. RAS can couple the signalling from RTK to both pathways. PTEN terminates the PI3K signalling. Genetic RTK amplifications are common. Common activating mutations in the MAPK pathway include RET-PTC rearrangement, RAS mutation, and BRAF mutation. Common genetic alterations in the PI3K pathway include RAS mutation, PTEN mutation or deletion, PIK3CA mutation or amplification, and AKT1 mutation. The two pathways, driven by these genetic alterations, have a fundamental role in thyroid tumorigenesis. Amplifications of RTK genes are also common. *Denotes therapeutic targets in the two pathways that are currently being actively tested clinically.
Paper: Progress in molecular-based management of differentiated thyroid cancer. Mingzhao Xing, et al. Lancet. ;381(9871):1058-1069. PMC3931461, F1
Pathway figure: Progress in molecular-based management of differentiated thyroid cancer
